MNXR159529: Acylglycerol lipase extracellular hexadecanoate

Reaction: hexadecanoate (MNXM108) + glycerol (MNXM89612) = 1 Acyl sn glycerol hexadecanoate (MNXM1091641) + H2O (WATER)
Not balanced or not checked.
Compounds:
- hexadecanoate (MNXM108; chebi:7896), C16H31O2, charge -1, SMILES CCCCCCCCCCCCCCCC(=O)[O-]
- glycerol (MNXM89612; chebi:17754), C3H8O3, charge 0, SMILES OCC(O)CO
- 1 Acyl sn glycerol hexadecanoate (MNXM1091641; biggM:1ag160)
- H2O (WATER; mnx:WATER), H2O, charge 0, SMILES [H]O[H]

The same reaction in each source database:
- BiGG MAGLIPA160ex (Acylglycerol lipase extracellular hexadecanoate): Glycerol + H+ + Hexadecanoate (n-C16:0) = H2O H2O + 1 Acyl sn glycerol  hexadecanoate
